Aromatic aldehyde (cpd11631) in ModelSEED biochemistry

formula C7H6O, charge 0, mass 0.0

BiGG bzal

Formed in:
- NAD + Aromatic alcohol <=> NADH + H+ + Aromatic aldehyde (rxn06007)
- NADP + Aromatic alcohol <=> NADPH + H+ + Aromatic aldehyde (rxn06008, EC 1.1.1.91)
- O2 + Aromatic primary alcohol <=> H2O2 + Aromatic aldehyde (rxn06011, EC 1.1.3.7)
- NAD + Aromatic primary alcohol <=> NADH + H+ + Aromatic aldehyde (rxn14095)
- NADP + Aromatic primary alcohol <=> NADPH + H+ + Aromatic aldehyde (rxn14280)
Consumed in:
- H2O + NAD + Aromatic aldehyde <=> NADH + H+ + Aromatic acid (rxn06006)
- H2O + O2 + Aromatic aldehyde <=> H2O2 + Aromatic acid (rxn06009, EC 1.2.3.9)
- H2O + NADP + PPi + AMP + Aromatic aldehyde <=> ATP + NADPH + H+ + Aromatic acid (rxn06010, EC 1.2.1.30)
- NADP + PPi + AMP + Aromatic aldehyde <=> ATP + NADPH + H+ + Aromatic acid (rxn14326, EC 1.2.1.30)